Kinase or kinase group: CaM-KIV
Species: Mus musculus
Database: Phospho.ELM

Substrates and sites (1):
- P45481: S301 GVNPQLASKQSMVNSLPAFPT; PMID 11970865
